Causal activity model. Organism: Saccharomyces cerevisiae S288C.

1. translation initiation factor activity, enabled by GCN3 [mutant phenotype: PMID 34223816]
   part of: cytoplasmic translational initiation [PMID 34223816]; positive regulation of cellular response to heat [PMID 34223816]
Other statements:
- positive regulation of cellular response to heat

Gene products: GCN3

Model: enabled by GCN3 Scer